Inflammatory response pathway
Organism: Bos taurus. WikiPathways WP1040.
This pathway was inferred from Homo sapiens pathway WP453 with a 96.0% conversion rate.
Classified as: inflammatory response pathway

Inflammation is a protective response of cells to pathogens, infection or tissue damage. It involves the coordinated communication of different immune cells and blood vessels through an intricate cascade of molecular signals. Inflammation can cause fever, cardiovascular pathology, allergy anaphylaxis, fibrosis, autoimmunity, etc.

How the pathway is wired:
- B-cell is linked to (IGHA2 (LOC524810), IGHA1 (LOC524810), IgM)
- B-cell is linked to IL4R
- B-cell is linked to IL5RA
- B-cell is linked to CD40LG (LOC112445051)
- B-cell is linked to CD28 (catalysed by (CD86, CD80))
- CD40LG (LOC112445051) is linked to CD40
- CD40 is linked to TH-cell
- TH-cell is linked to (LCK, ZAP70)
- TH-cell -> (IFNG, IL2, IL4, IL5)
- TH-cell is linked to (IL2RB, IL2RG, IL2RA)
- CD28 is linked to TH-cell

Members (31): LOC524810, CD86, TNFRSF1B, LAMB2, IFNG, THBS3, VTN, IL2, IL4R, IL2RB, LCK, LAMB1, IL2RG, IL4, COL3A1, CD40, COL1A1, LAMC2, COL1A2, CD28, LOC112445051, TNFRSF1A, FN1, CD80, IL2RA, LAMC1, ZAP70, LAMA5, THBS1, IL5, IL5RA

Diagram labels: Early Response; Inflammation; Fibrotic Response; Blood or Lymph; Epithelium
Notes on components:
- IgM: MOUSE: K02138